Pathway: selenocysteinyl-tRNA(Sec) biosynthesis
Organism: Saccharolobus islandicus (strain M.14.25 / Kamchatka #1) (Sulfolobus islandicus)

Class: Aminoacyl-tRNA biosynthesis

Sub-pathway: L-seryl-tRNA(Sec) from L-serine and tRNA(Sec)
Step 1 of 1: Serine--tRNA ligase, gene serS (M1425_1530), UniProt C3MW57, EC 6.1.1.11
  tRNA(Ser) + L-serine + ATP = L-seryl-tRNA(Ser) + AMP + diphosphate + H(+) [RHEA:12292]
  tRNA(Sec) + L-serine + ATP = L-seryl-tRNA(Sec) + AMP + diphosphate + H(+) [RHEA:42580]
  Location: Cytoplasm
  Function: Catalyzes the attachment of serine to tRNA(Ser). Is also able to aminoacylate tRNA(Sec) with serine, to form the misacylated tRNA L-seryl-tRNA(Sec), which will be further converted into selenocysteinyl-tRNA(Sec).
  Evidence for the pathway: by sequence model
